Pathway: lipopolysaccharide biosynthesis
Organism: Janthinobacterium sp. (strain Marseille) (Minibacterium massiliensis)

Class: Bacterial outer membrane biogenesis

Member: 2-dehydro-3-deoxyphosphooctonate aldolase, gene kdsA (mma_0532), UniProt A6SVC5, EC 2.5.1.55
  D-arabinose 5-phosphate + phosphoenolpyruvate + H2O = 3-deoxy-alpha-D-manno-2-octulosonate-8-phosphate + phosphate [RHEA:14053]
  Location: Cytoplasm
  Evidence for the pathway: by sequence model
Member: 3-deoxy-manno-octulosonate cytidylyltransferase, gene kdsB (mma_2577), UniProt A6T170, EC 2.7.7.38
  3-deoxy-alpha-D-manno-oct-2-ulosonate + CTP = CMP-3-deoxy-beta-D-manno-octulosonate + diphosphate [RHEA:23448]
  Location: Cytoplasm
  Evidence for the pathway: by sequence model
